Organism: Salmonella heidelberg (strain SL476)

Member: TDP-N-acetylfucosamine:lipid II N-acetylfucosaminyltransferase, gene wecF (SeHA_C4256), UniProt B4TB25, EC 2.4.1.325
  beta-D-ManNAcA-(1->4)-alpha-D-GlcNAc-di-trans,octa-cis-undecaprenyl diphosphate + dTDP-4-acetamido-4,6-dideoxy-alpha-D-galactose = alpha-D-FucNAc4-(1->4)-beta-D-ManNAcA-(1->4)-D-GlcNAc-undecaprenyl diphosphate + dTDP + H(+) [RHEA:28759]
  Location: Cell inner membrane; Peripheral membrane protein
  Function: Catalyzes the synthesis of Und-PP-GlcNAc-ManNAcA-Fuc4NAc (Lipid III), the third lipid-linked intermediate involved in ECA synthesis.
  Evidence for the pathway: by sequence model
Member: UDP-N-acetyl-D-mannosaminuronic acid transferase, gene wecG (SeHA_C4258), UniProt B4TB27, EC 2.4.1.180
  UDP-N-acetyl-alpha-D-mannosaminouronate + N-acetyl-alpha-D-glucosaminyl-di-trans,octa-cis-undecaprenyl diphosphate = beta-D-ManNAcA-(1->4)-alpha-D-GlcNAc-di-trans,octa-cis-undecaprenyl diphosphate + UDP + H(+) [RHEA:28366]
  Function: Catalyzes the synthesis of Und-PP-GlcNAc-ManNAcA (Lipid II), the second lipid-linked intermediate involved in enterobacterial common antigen (ECA) synthesis.
  Evidence for the pathway: by sequence model
Member: Probable ECA polymerase, gene wzyE (SeHA_C4257), UniProt B4TB26
  Location: Cell inner membrane; Multi-pass membrane protein
  Function: Probably involved in the polymerization of enterobacterial common antigen (ECA) trisaccharide repeat units.
  Evidence for the pathway: by sequence model

Pathway: enterobacterial common antigen biosynthesis (bacterial outer membrane biogenesis) in Salmonella heidelberg (strain SL476).
